A KEGG ortholog group

## Reactions catalysed
* 2-Naphtylmethylsuccinic acid + Succinyl-CoA <=> Naphthyl-2-methyl-succinyl-CoA + Succinate (R06904)

## Pathways
* Naphthalene degradation (map00626)
* Microbial metabolism in diverse environments (map01120)
* Degradation of aromatic compounds (map01220)

The ortholog described above: naphthyl-2-methylsuccinate CoA transferase subunit
KEGG ortholog K15569
Symbol: bnsE
EC: 2.8.3.-

## Cross-references
* GO: 0034844

## References
* Selesi D et al. Combined genomic and proteomic approaches identify gene clusters involved in anaerobic 2-methylnaphthalene degradation in the sulfate-reducing enrichment culture N47. J Bacteriol 192:295-306 (2010) doi:10.1128/JB.00874-09
